Pathway figure: Bioenergetic and biosynthetic pathways of glycolysis
Paper: Glycolytic Metabolism, Brain Resilience, and Alzheimer’s Disease. Xin Zhang, et al. Front Neurosci. 2021;15:662242. PMC8113697, F1

Caption: Bioenergetic and biosynthetic pathways of glycolysis. (a) Glycolysis breaks down glucose into two molecules of pyruvate accompanied by a net production of two molecules of ATP and 2 NADH + 2 H+. Metabolic intermediates derived from glycolysis serve as precursors in the biosynthesis of non-essential amino acids including serine, glycine, cysteine, and alanine. (b) The pentose phosphate pathway consists of two phases: oxidative and non-oxidative phases. Oxidation of G-6-P to pentose phosphates leads to the production of NADPH and five-carbon sugars, which are critical for reductive biosynthesis, antioxidant defense, and RNA/DNA synthesis. PPP is interconnected by transketolase and transaldolase with glycolysis. (c) Fructose-6-phosphate produced from G-6-P serves as the starting point that diverts 2–3% glucose to the hexosamine biosynthesis pathway, a branch derived from glycolysis, which generates the “sensing molecule” UDP-N-Acetylglucosamine (UDP-GlcNAc), the substrate of the enzymes involved in protein N- and O-glycosylation. The rate-limiting enzyme of the pathway is glutamine: fructose-6-phosphate amidotransferase (GFAT).
